tautomycin
Mesocricetus auratus, Comparative Toxicogenomics Database, MeSH C053079

Tautomycin results in increased phosphorylation of protein:
- ADRA1B (PMID 10683197)
